N-(2-hydroxyethyl)ethylenediamine
Rattus norvegicus, Comparative Toxicogenomics Database, MeSH C035835

Effects on cell and tissue processes:
- N-(2-hydroxyethyl)ethylenediamine results in decreased regulation of collagen fibril organization, in Aorta, Muscle, Smooth, Vascular (PMID 26443843)
